DIF1 (SGD:S000004429)
Organism: Saccharomyces cerevisiae S288C
Type: Gene Ontology causal activity model

Annotated activities:
- DIF1 has no recorded molecular function [no data found: GO_REF:0000015]
Other statements:
- DIF1 (located in cytoplasm) [high throughput direct assay: PMID 11914276]